MNXR168338: reaction in the MetaNetX namespace

Reaction: UDP + N-(2-hydroxyhexanoyl)-beta-D-galactosylsphinganine + H(+) = UDP-alpha-D-galactose + N-(2-hydroxy-hexanoyl)-sphinganine
Mass and charge balanced.
Compounds:
- UDP (MNXM1102128; chebi:58223), C9H11N2O12P2, charge -3, SMILES O=C1C=CN([C@@H]2O[C@H](COP(=O)([O-])OP(=O)([O-])[O-])[C@@H](O)[C@H]2O)C(=O)N1
- N-(2-hydroxyhexanoyl)-beta-D-galactosylsphinganine (MNXM158298; chebi:83257), C30H59NO9, charge 0, SMILES CCCCCCCCCCCCCCC[C@@H](O)[C@H](CO[C@@H]1O[C@H](CO)[C@H](O)[C@H](O)[C@H]1O)NC(=O)C(O)CCCC
- H(+) (MNXM1; mnx:PROTON), H, charge 1, SMILES [H+]
- UDP-alpha-D-galactose (MNXM1104754; chebi:66914), C15H22N2O17P2, charge -2, SMILES O=C1C=CN([C@@H]2O[C@H](COP(=O)([O-])OP(=O)([O-])O[C@H]3O[C@H](CO)[C@H](O)[C@H](O)[C@H]3O)[C@@H](O)[C@H]2O)C(=O)N1
- N-(2-hydroxy-hexanoyl)-sphinganine (MNXM158276; chebi:83248), C24H49NO4, charge 0, SMILES CCCCCCCCCCCCCCC[C@@H](O)[C@H](CO)NC(=O)C(O)CCCC

The same reaction in each source database:
- Rhea 43404: N-(2-hydroxy-hexanoyl)-sphinganine + UDP-alpha-D-galactose = N-(2-hydroxyhexanoyl)-beta-D-galactosylsphinganine + UDP + H(+)
